Enzyme: CARM1
Species: Rattus norvegicus
Database: iPTMnet
Note: the organism is that of the substrates

Substrates (methylation sites) (1):
- Elavl4 (ELAV like RNA binding protein 4): R248 (UniProt); PMID 16508003
